Participants:
- deoxycholate: CHEBI:23614; formula C24H39O4, charge -1; SMILES C[C@H](CCC(=O)[O-])[C@H]1CC[C@H]2[C@@H]3CC[C@@H]4C[C@H](O)CC[C@]4(C)[C@H]3C[C@H](O)[C@]12C
- reduced [NADPH--hemoprotein reductase]: GENERIC:11964; reactive part FMNH2 (CHEBI:57618)
- O2 [dioxygen]: CHEBI:15379; formula O2, charge 0; SMILES O=O
- 1beta-hydroxydeoxycholate [1β-hydroxydeoxycholate]: CHEBI:134124; formula C24H39O5, charge -1; SMILES C[C@H](CCC(=O)[O-])[C@H]1CC[C@H]2[C@@H]3CC[C@@H]4C[C@H](O)C[C@@H](O)[C@]4(C)[C@H]3C[C@H](O)[C@]12C
- oxidized [NADPH--hemoprotein reductase]: GENERIC:11965; reactive part FMN (CHEBI:58210)
- H2O [water]: CHEBI:15377; formula H2O, charge 0; SMILES O
- H(+) [hydron]: CHEBI:15378; formula H, charge 1; SMILES [H+]
Reaction SMILES (left to right): [H][C@]12CC[C@]3([H])[C@]([H])(C[C@H](O)[C@@]4(C)[C@@]3([H])CC[C@]4([H])[C@H](C)CCC(=O)[O-])[C@@]1(C)CC[C@@H](O)C2.CC1=C(C)C=C2C(=C1)NC1=C(NC(=O)NC1=O)N2C[C@H](O)[C@H](O)[C@H](O)COP(=O)([O-])[O-].O=O>>[H][C@]12CC[C@]3([H])[C@]([H])(C[C@H](O)[C@@]4(C)[C@@]3([H])CC[C@]4([H])[C@H](C)CCC(=O)[O-])[C@@]1(C)[C@H](O)C[C@@H](O)C2.CC1=C(C)C=C2C(=C1)/N=C1/C(=O)[N-]C(=O)N=C1N2C[C@H](O)[C@H](O)[C@H](O)COP(=O)([O-])[O-].[H]O[H].[H+]
Status: approved, chemically balanced.

Literature: PMID:27402728

These participants make up RHEA:51464: deoxycholate + reduced [NADPH--hemoprotein reductase] + O2 = 1beta-hydroxydeoxycholate + oxidized [NADPH--hemoprotein reductase] + H2O + H(+)
